UBQLN2 (ubiquilin 2)
Signalling relations curated in SPIKE. Organism: Homo sapiens.

Interacts with: HSPA13 (IP) [PMID 16713569]; RPN1 (IP) [PMID 16713569]; EFEMP2 [PMID 20059542]; PSMD4 (IP) [PMID 16713569, 20059542]; PRPF40A (IP) [PMID 15231748, 16713569]; BTRC (IP) [PMID 16713569]; RNF11 (IP) [PMID 15231748, 16713569]; ADRM1 [PMID 20059542]; UBQLN4 (IP) [PMID 16713569]